Functional roles, each with the reactions it catalyses.

Dihydroneopterin aldolase (EC 4.1.2.25)
  Dihydroneopterin <=> Glycolaldehyde + 6-hydroxymethyl dihydropterin (rxn02504)
Dihydropteroate synthase (EC 2.5.1.15)
  ABEE + 6-hydroxymethyl dihydropterin <=> H2O + Dihydropteroate (rxn02200)
  ABEE + 2-Amino-4-hydroxy-6-hydroxymethyl-7-8-dihydropteridinediphosphate => PPi + Dihydropteroate (rxn02201)
2-amino-4-hydroxy-6-hydroxymethyldihydropteridine pyrophosphokinase (EC 2.7.6.3)
  ATP + 6-hydroxymethyl dihydropterin <=> AMP + H+ + 2-Amino-4-hydroxy-6-hydroxymethyl-7-8-dihydropteridinediphosphate (rxn02503)

The SEED subsystem above is CBSS-235.1.peg.567.
Class: Clustering-based subsystems